High-throughput cluster 185
Organism: Saccharomyces cerevisiae S288C
Source: YHTP2008, clusters from affinity purification and mass spectrometry

Subunits:
- HRK1
- RTS3
- SAP185

Related known complex: protein phosphatase type 2A complex; Sap185p-Sit4p complex 